# TPP regulon

Organism: Aeromonas hydrophila subsp. hydrophila ATCC 7966
Source: RegPrecise 3
Regulator type: RNA regulatory element
Size: 9 genes in 2 operons
Method: comparative genomics reconstruction; positions are relative to the first gene's start codon

Regulated operons:
Operon thiB-thiP-thiQ
  Element: CGTTTCTCAAACGGG... at -143 (score 64.1)
  thiB (AHA_0876): Thiamin ABC transporter, substrate-binding component
  thiP (AHA_0875): Thiamin ABC transporter, transmembrane component
  thiQ (AHA_0874): Thiamin ABC transporter, ATPase component
Operon thiC-thiDE-thiF-thiS-thiG-thiH
  Element: CCATCTTGTCGGAGT... at -396 (score 65.1)
  thiC (AHA_0439): Thiamin biosynthesis protein ThiC
  thiDE (AHA_0440): Phosphomethylpyrimidine kinase (EC 2.7.4.7) / Thiamin-phosphate pyrophosphorylase (EC 2.5.1.3)
  thiF (AHA_0441): Sulfur carrier protein adenylyltransferase ThiF
  thiS (AHA_0442): Sulfur carrier protein ThiS
  thiG (AHA_0443): Thiazole biosynthesis protein ThiG
  thiH (AHA_0444): Thiazole biosynthesis protein ThiH

Biological process: Thiamine biosynthesis
Effector: Thiamine pyrophosphate
Regulator family: RF00059
Regulog: TPP - Psychromonadaceae/Aeromonadales
